Puromycin
KEGG compound C01610

Properties:
* Formula: C22H29N7O5
* Exact mass: 471.2230
* Mol weight: 471.51

Reactions:
* S-Adenosyl-L-methionine + O-Demethylpuromycin <=> S-Adenosyl-L-homocysteine + Puromycin (R03633, EC 2.1.1.38)
* N-Acetylpuromycin + H2O <=> Puromycin + Acetate (R05677)

Pathways:
* Biosynthesis of various antibiotics (map00998)
* Metabolic pathways (map01100)
* Biosynthesis of secondary metabolites (map01110)

Modules:
* Puromycin biosynthesis, ATP => puromycin (M00889)

Classification:
* Secondary metabolites in pathway maps [br08011.html] > Biosynthetic pathways and modules of secondary metabolites

Comment:
* Same as: D05653

Cross-references:
* CAS: 53-79-2
* PubChem: 4763
* KNApSAcK: C00001507
* PDB-CCD: PUY[PDBj]
* NIKKAJI: J2.310H
